Automatic matches of the figure's words to Caenorhabditis elegans gene names (unchecked): sbp-1, cbp-1, acs-1, elo-5, elo-6, daf-2, daf-16, cki-1

Caption: A model for a regulatory function and homeostasis of a long-chain mmBCFA in C. elegans. Arrows and T bars illustrate positive and negative interactions, respectively. The data provided in this study suggest that C. elegans has a novel regulatory mechanism that involves mmBCFA to control the onset of post-embryonic growth and development. C17ISO is required to repress cki-1 and other growth regulators through the interaction with an unknown factor(s) (X). This mechanism functions in parallel to the well-known insulin receptor pathway that is capable of sensing food (). The diagram also indicates a feedback regulatory circuit that plays a critical role in C17ISO homeostasis. C17ISO may represent critical metabolic and growth conditions that include the levels of mmBCFA and essential amino acids, protein uptake and transport, and certain lipid metabolic conditions.
Paper: A branched-chain fatty acid is involved in post-embryonic growth control in parallel to the insulin receptor pathway and its biosynthesis is feedback-regulated in C. elegans. Marina Kniazeva, et al. Genes Dev. 2008 Aug 1;22(15):2102-2110. PMC2492746, F6
Pathway figure: A model for a regulatory function and homeostasis of a long-chain mmBCFA in C
